# C1c-C1y:O1a+*-*+O2x:C1b+C1d-C1b+C1z; O1a-O2x:*-C1y:C1d-C1z
KEGG reaction class RC02031 (atom-type changes at the reaction centre, the different atoms and the matched atoms)

Substrate-product pairs
* Juvenile hormone III / (10S)-Juvenile hormone III diol
* Juvenile hormone III acid / (10S)-Juvenile hormone III acid diol

Reactions
* Juvenile hormone III acid + H2O <=> (10S)-Juvenile hormone III acid diol (R08152)
* Juvenile hormone III + H2O <=> (10S)-Juvenile hormone III diol (R08153)

Pathways
* Insect hormone biosynthesis (rn00981)

Orthologs
* juvenile hormone epoxide hydrolase (K10719)
